Regulated entity: Mitochondrial 3-oxoacyl-[acyl-carrier-protein] reductase
Type: complex
Organism: Homo sapiens
Identifier: SIGNOR-C709
Members: HSD17B8, CBR4

Curated causal relations that act on it:
- CBR4 (3-oxoacyl-[acyl-carrier-protein] reductase) is a component of Mitochondrial 3-oxoacyl-[acyl-carrier-protein] reductase (complex).
  Evidence (PMID 25203508; Homo sapiens): The human 3-ketoacyl-acyl carrier protein (ACP) reductase (KAR) of mtFAS is a heterotetrameric α2β2-assembly composed of 17β-hydroxysteroid dehydrogenase type-8 (HSD17B8, α-subunit) and carbonyl reductase type-4 (CBR4, β-subunit).
- HSD17B8 ((3R)-3-hydroxyacyl-CoA dehydrogenase) is a component of Mitochondrial 3-oxoacyl-[acyl-carrier-protein] reductase (complex).
  Evidence (PMID 25203508; Homo sapiens): The human 3-ketoacyl-acyl carrier protein (ACP) reductase (KAR) of mtFAS is a heterotetrameric α2β2-assembly composed of 17β-hydroxysteroid dehydrogenase type-8 (HSD17B8, α-subunit) and carbonyl reductase type-4 (CBR4, β-subunit).